Category: ORM1DL;Unknown_function
Organism: Homo sapiens
Source: Almen2009, classes

Members (3):
1. ORMDL1, ORMDL2, ORMDL3